Pathway: pentose phosphate pathway
Organism: Medicago sativa (Alfalfa)

Class: Carbohydrate degradation

Sub-pathway: D-ribulose 5-phosphate from D-glucose 6-phosphate (oxidative stage)
Step 1 of 3: Glucose-6-phosphate 1-dehydrogenase, cytoplasmic isoform, UniProt Q42919, EC 1.1.1.49
  D-glucose 6-phosphate + NADP(+) = 6-phospho-D-glucono-1,5-lactone + NADPH + H(+) [RHEA:15841]
  Location: Cytoplasm, cytosol
  Evidence for the pathway: curator inference
